Relations of Homo sapiens CATSPER2 in HumanCyc, through Pathway Commons
These relations were computed from reaction records, so a cited paper may support only one of the underlying steps.

CATSPER2 controls transport of the chemical Cys-Gln-Asn; ammonium; cadmium(2+); calcium(2+) [PMID 1309948, 2457808, 2844759, 5961668, 6218823, 8107964 and 49 more]; chromium(3+); cobalt(2+); copper(2+); hydron; iron(2+); iron(3+); lithium(1+); magnesium(2+); manganese(2+); mercury(2+); nickel(2+); potassium(1+); silver(0); sodium(1+); trimethylsulfonium; zinc(2+).